One subsystem of OptFlux repository model iYali4, a genome-scale metabolic model of Yarrowia lipolytica CLIB122: 25 reactions and 34 genes.

1. acetyl-CoA synthetase nuclear, EC 6.2.1.1
   acetate_C2H4O2 + ATP_C10H16N5O13P3 + coenzyme A_C21H36N7O16P3S -> acetyl-CoA_C23H38N7O17P3S + AMP_C10H14N5O7P + diphosphate_H4O7P2  (nucleus)
   Genes: YALI0F05962g Closed in the default model.

2. alcohol dehydrogenase (ethanol to acetaldehyde), EC 1.1.1.1
   NAD_C21H27N7O14P2 + ethanol_C2H6O -> H+_p+1 + NADH_C21H29N7O14P2 + acetaldehyde_C2H4O  (cytoplasm)
   Genes: YALI0A15147g or YALI0A16379g or YALI0D25630g or YALI0E07766g or YALI0E17787g

3. diphosphoglyceromutase, EC 5.4.2.1
   1,3-bisphospho-D-glycerate_C3H4O10P2 <-> H+_p+1 + 2,3-bisphospho-D-glyceric acid_C3H3O10P2  (cytoplasm)
   Genes: YALI0B02728g

4. glyceraldehyde-3-phosphate dehydrogenase, EC 1.2.1.12
   phosphate_H3O4P + NAD_C21H27N7O14P2 + glyceraldehyde 3-phosphate_C3H5O6P <-> H+_p+1 + NADH_C21H29N7O14P2 + 1,3-bisphospho-D-glycerate_C3H4O10P2  (cytoplasm)
   Genes: YALI0C06369g

5. pyruvate decarboxylase (acetoin-forming), EC 4.1.1.1
   pyruvate_C3H4O3 + H+_p+1 + acetaldehyde_C2H4O -> carbon dioxide_CO2 + (R)-acetoin_C4H8O2  (cytoplasm)
   Genes: YALI0D10131g or YALI0D06930g

6. pyruvate kinase, EC 2.7.1.40
   H+_p+1 + phosphoenolpyruvate_C3H5O6P + ADP_C10H15N5O10P2 -> pyruvate_C3H4O3 + ATP_C10H16N5O13P3  (cytoplasm)
   Genes: YALI0F09185g

7. acetyl-CoA synthetase, EC 6.2.1.1
   coenzyme A_C21H36N7O16P3S + ATP_C10H16N5O13P3 + acetate_C2H4O2 -> acetyl-CoA_C23H38N7O17P3S + AMP_C10H14N5O7P + diphosphate_H4O7P2  (cytoplasm)
   Genes: YALI0F05962g

8. hexokinase (D-glucose:ATP), EC 2.7.1.1
   ATP_C10H16N5O13P3 + D-glucose_C6H12O6 -> H+_p+1 + ADP_C10H15N5O10P2 + D-glucose 6-phosphate_C6H13O9P  (cytoplasm)
   Genes: YALI0B22308g or YALI0E15488g

9. phosphoglycerate kinase, EC 2.7.2.3
   ADP_C10H15N5O10P2 + 1,3-bisphospho-D-glycerate_C3H4O10P2 <-> ATP_C10H16N5O13P3 + 3-phosphoglycerate_C3H4O7P  (cytoplasm)
   Genes: YALI0D12400g

10. phosphoenolpyruvate carboxykinase, EC 4.1.1.49
   ATP_C10H16N5O13P3 + oxaloacetate_C4H4O5 -> carbon dioxide_CO2 + phosphoenolpyruvate_C3H5O6P + ADP_C10H15N5O10P2  (cytoplasm)
   Genes: YALI0C16995g

11. enolase, EC 4.2.1.11
   2-phospho-D-glyceric acid_C3H4O7P <-> H2O_H2O + phosphoenolpyruvate_C3H5O6P  (cytoplasm)
   Genes: YALI0F16819g

12. aldehyde dehydrogenase (acetaldehyde, NADP), EC 1.2.1.5
   H2O_H2O + NADP(+)_C21H28N7O17P3 + acetaldehyde_C2H4O -> 2 H+_p+1 + NADPH_C21H30N7O17P3 + acetate_C2H4O2  (cytoplasm)
   Genes: YALI0C03025g or YALI0D07942g or YALI0E00264g or YALI0F04444g

13. fructose-bisphosphatase, EC 3.1.3.11
   H2O_H2O + D-fructose 1,6-bisphosphate_C6H14O12P2 -> phosphate_H3O4P + D-fructose 6-phosphate_C6H11O9P  (cytoplasm)
   Genes: YALI0A15972g

14. glucose-6-phosphate isomerase, EC 5.3.1.9
   D-glucose 6-phosphate_C6H13O9P <-> D-fructose 6-phosphate_C6H11O9P  (cytoplasm)
   Genes: YALI0F07711g

15. phosphofructokinase, EC 2.7.1.11
   ATP_C10H16N5O13P3 + D-fructose 6-phosphate_C6H11O9P -> H+_p+1 + ADP_C10H15N5O10P2 + D-fructose 1,6-bisphosphate_C6H14O12P2  (cytoplasm)
   Genes: YALI0D16357g

16. fructose-bisphosphate aldolase, EC 4.1.2.13
   D-fructose 1,6-bisphosphate_C6H14O12P2 <-> dihydroxyacetone phosphate_C3H5O6P + glyceraldehyde 3-phosphate_C3H5O6P  (cytoplasm)
   Genes: YALI0E26004g

17. triose-phosphate isomerase, EC 5.3.1.1
   dihydroxyacetone phosphate_C3H5O6P <-> glyceraldehyde 3-phosphate_C3H5O6P  (cytoplasm)
   Genes: YALI0F05214g

18. acetaldehyde dehydrogenase, EC 1.2.1.3
   H2O_H2O + NAD_C21H27N7O14P2 + acetaldehyde_C2H4O -> H+_p+1 + NADH_C21H29N7O14P2 + acetate_C2H4O2  (cytoplasm)
   Genes: YALI0C03025g or YALI0D07942g or YALI0E00264g or YALI0F04444g

19. phosphoglycerate mutase, EC 5.4.2.1
   3-phosphoglycerate_C3H4O7P <-> 2-phospho-D-glyceric acid_C3H4O7P  (cytoplasm)
   Genes: YALI0B02728g

20. phosphoglucomutase, EC 5.4.2.2
   D-glucose 6-phosphate_C6H13O9P <-> D-glucose 1-phosphate_C6H13O9P  (cytoplasm)
   Genes: YALI0E02090g

21. acetaldehyde condensation
   2 acetaldehyde_C2H4O -> (R)-acetoin_C4H8O2  (cytoplasm)
   Genes: YALI0D10131g or YALI0D06930g

22. aldehyde dehydrogenase (acetylaldehyde, NADP), EC 1.2.1.5
   H2O_H2O + NADP(+)_C21H28N7O17P3 + acetaldehyde_C2H4O -> 2 H+_p+1 + NADPH_C21H30N7O17P3 + acetate_C2H4O2  (mitochondrion)
   Genes: YALI0C03025g or YALI0D07942g or YALI0E00264g or YALI0F04444g

23. acetyl-CoA synthetase, EC 6.2.1.1
   ATP_C10H16N5O13P3 + coenzyme A_C21H36N7O16P3S + acetate_C2H4O2 -> AMP_C10H14N5O7P + acetyl-CoA_C23H38N7O17P3S + diphosphate_H4O7P2  (mitochondrion)
   Genes: YALI0F05962g Closed in the default model.

24. mitochondrial alcohol dehydrogenase, EC 1.1.1.1
   H+_p+1 + NADH_C21H29N7O14P2 + acetaldehyde_C2H4O -> NAD_C21H27N7O14P2 + ethanol_C2H6O  (mitochondrion)
   Genes: YALI0D01738g or YALI0C06171g or YALI0E12463g or YALI0A15147g or YALI0F25003g or YALI0F08129g or YALI0B08404g or YALI0E19921g or YALI0F29623g

25. aldehyde dehydrogenase (acetylaldehyde, NAD), EC 1.2.1.3
   H2O_H2O + NAD_C21H27N7O14P2 + acetaldehyde_C2H4O -> 2 H+_p+1 + NADH_C21H29N7O14P2 + acetate_C2H4O2  (mitochondrion)
   Genes: YALI0C03025g or YALI0D07942g or YALI0E00264g or YALI0F04444g

Genes: YALI0D10131g, YALI0D06930g, YALI0F05962g, YALI0A15147g, YALI0A16379g, YALI0D25630g, YALI0E07766g, YALI0E17787g, YALI0D01738g, YALI0C06171g, YALI0E12463g, YALI0F25003g, YALI0F08129g, YALI0B08404g, YALI0E19921g, YALI0F29623g, YALI0C03025g, YALI0D07942g, YALI0E00264g, YALI0F04444g, YALI0B02728g, YALI0F16819g, YALI0A15972g, YALI0E26004g, YALI0F07711g, YALI0C06369g, YALI0B22308g, YALI0E15488g, YALI0C16995g, YALI0D16357g, YALI0E02090g, YALI0D12400g, YALI0F09185g, YALI0F05214g

Subsystem: Glycolysis/Gluconeogenesis